Equation: 4'-O-methylnorbelladine + reduced [NADPH--hemoprotein reductase] + O2 = (10bR,4aS)-noroxomaritidine + oxidized [NADPH--hemoprotein reductase] + 2 H2O + H(+)
Left side:
- 4'-O-methylnorbelladine [4'-O-methylnorbelladine(1+)]: CHEBI:133993; formula C16H20NO3, charge 1; SMILES COc1ccc(C[NH2+]CCc2ccc(O)cc2)cc1O
- reduced [NADPH--hemoprotein reductase]: GENERIC:11964; reactive part FMNH2 (CHEBI:57618)
- O2 [dioxygen]: CHEBI:15379; formula O2, charge 0; SMILES O=O
Right side:
- (10bR,4aS)-noroxomaritidine [(4aS,10bR)-noroxomaritidine(1+)]: CHEBI:133995; formula C16H18NO3, charge 1; SMILES COc1cc2c(cc1O)C[NH+]1CC[C@@]23C=CC(=O)C[C@H]13
- oxidized [NADPH--hemoprotein reductase]: GENERIC:11965; reactive part FMN (CHEBI:58210)
- H(+) [hydron]: CHEBI:15378; formula H, charge 1; SMILES [H+]
- 2 x H2O [water]: CHEBI:15377; formula H2O, charge 0; SMILES O
Reaction SMILES (left to right): COC1=C(O)C=C(C[NH2+]CCC2=CC=C(O)C=C2)C=C1.CC1=C(C)C=C2C(=C1)NC1=C(NC(=O)NC1=O)N2C[C@H](O)[C@H](O)[C@H](O)COP(=O)([O-])[O-].O=O>>[H][C@]12CC(=O)C=C[C@@]13CC[NH+]2CC1=CC(O)=C(OC)C=C13.CC1=C(C)C=C2C(=C1)/N=C1/C(=O)[N-]C(=O)N=C1N2C[C@H](O)[C@H](O)[C@H](O)COP(=O)([O-])[O-].[H]O[H].[H]O[H].[H+]
Status: approved, chemically balanced.

Enzymes curated in Swiss-Prot (5 proteins, 2 organisms):
- Narcissus aff. pseudonarcissus MK-2014 (Daffodil): Cyp96T1 (A0A140IL90; experimental; PMID:26941773); Cyp96T2 (A0A140IL91; by similarity); Cyp96T3 (A0A140IL92; by similarity)
- Narcissus pseudonarcissus (Daffodil): Cyp96T2 (A0A2H5AIZ9; by similarity); Cyp96T1 (A0A2H5AJ00; by similarity)

Literature: PMID:26941773

Enzyme classification: EC 1.14.19.50, noroxomaritidine synthase
Cross-references: MetaCyc RXN-18142; KEGG R11482
Rhea entry RHEA:51260.
